Betaine biosynthesis via choline pathway in Xanthomonas campestris pv. campestris (strain 8004)

Class: Amine and polyamine biosynthesis

Sub-pathway: betaine aldehyde from choline (cytochrome c reductase route)
Step 1 of 1: Oxygen-dependent choline dehydrogenase, gene betA (XC_0760), UniProt Q4UYN5, EC 1.1.99.1, 1.2.1.8
  choline + A = betaine aldehyde + AH2 [RHEA:17433]
  betaine aldehyde + NAD(+) + H2O = glycine betaine + NADH + 2 H(+) [RHEA:15305]
  Cofactors: FAD
  Evidence for the pathway: by sequence model

Sub-pathway: betaine from betaine aldehyde
Step 1 of 1: Betaine aldehyde dehydrogenase, gene betB (XC_0761), UniProt Q4UYN4, EC 1.2.1.8
  betaine aldehyde + NAD(+) + H2O => glycine betaine + NADH + 2 H(+) [RHEA:15305]
  Cofactors: K(+)
  Evidence for the pathway: by sequence model
